L-lysine biosynthesis via DAP pathway in Leptospira borgpetersenii serovar Hardjo-bovis (strain JB197)

Class: Amino-acid biosynthesis

Sub-pathway: (S)-tetrahydrodipicolinate from L-aspartate
Step 3 of 4: 4-hydroxy-tetrahydrodipicolinate synthase, gene dapA (LBJ_0896), UniProt Q04U80, EC 4.3.3.7
  L-aspartate 4-semialdehyde + pyruvate = (2S,4S)-4-hydroxy-2,3,4,5-tetrahydrodipicolinate + H2O + H(+) [RHEA:34171]
  Location: Cytoplasm
  Function: Catalyzes the condensation of (S)-aspartate-beta-semialdehyde [(S)-ASA] and pyruvate to 4-hydroxy-tetrahydrodipicolinate (HTPA).
  Evidence for the pathway: by sequence model
Step 4 of 4: 4-hydroxy-tetrahydrodipicolinate reductase, gene dapB (LBJ_0897), UniProt Q04U79, EC 1.17.1.8
  (S)-2,3,4,5-tetrahydrodipicolinate + NAD(+) + H2O = (2S,4S)-4-hydroxy-2,3,4,5-tetrahydrodipicolinate + NADH + H(+) [RHEA:35323]
  (S)-2,3,4,5-tetrahydrodipicolinate + NADP(+) + H2O = (2S,4S)-4-hydroxy-2,3,4,5-tetrahydrodipicolinate + NADPH + H(+) [RHEA:35331]
  Location: Cytoplasm
  Function: Catalyzes the conversion of 4-hydroxy-tetrahydrodipicolinate (HTPA) to tetrahydrodipicolinate.
  Evidence for the pathway: by sequence model

Sub-pathway: LL-2,6-diaminopimelate from (S)-tetrahydrodipicolinate (aminotransferase route)
Step 1 of 1: LL-diaminopimelate aminotransferase, gene dapL (LBJ_0733), UniProt Q04UL5, EC 2.6.1.83
  (2S,6S)-2,6-diaminopimelate + 2-oxoglutarate = (S)-2,3,4,5-tetrahydrodipicolinate + L-glutamate + H2O + H(+) [RHEA:23988]
  Cofactors: pyridoxal 5'-phosphate
  Function: Involved in the synthesis of meso-diaminopimelate (m-DAP or DL-DAP), required for both lysine and peptidoglycan biosynthesis. Catalyzes the direct conversion of tetrahydrodipicolinate to LL-diaminopimelate.
  Evidence for the pathway: by sequence model

Sub-pathway: DL-2,6-diaminopimelate from LL-2,6-diaminopimelate
Step 1 of 1: Diaminopimelate epimerase, gene dapF (LBJ_0071), UniProt Q04W97, EC 5.1.1.7
  (2S,6S)-2,6-diaminopimelate = meso-2,6-diaminopimelate [RHEA:15393]
  Location: Cytoplasm
  Evidence for the pathway: by sequence model
